Organism: Homo sapiens (Human)

Member: Glutaryl-CoA dehydrogenase, mitochondrial, gene GCDH, UniProt Q92947, EC 1.3.8.6
  glutaryl-CoA + oxidized [electron-transfer flavoprotein] + 2 H(+) = (2E)-butenoyl-CoA + reduced [electron-transfer flavoprotein] + CO2 [RHEA:13389] PMID:8541831
  Cofactors: FAD
  Regulation: Strongly inhibited by MCPA-CoA, a metabolite of hypoglycin which is present in unripened fruit of the ackee tree.
  Location: Mitochondrion matrix

Pathway: lysine degradation (amino-acid metabolism) in Homo sapiens (Human).
